A compound

Properties:
- Formula: C4H6N2O2S
- Exact mass: 146.015
- Mol weight: 146.1676

This compound is ZAPA.
KEGG compound C13695
Also called: (Z)-3-((Aminoiminomethyl)thio)-2-propenoic acid

Cross-references:
- CAS: 92138-10-8
- PubChem: 586284
- ChEBI: 35050
- NIKKAJI: J449.810K
